PIGO: pathway-derived functional interactions
Reactome functional interaction network. Organism: Homo sapiens.

PIGO is functionally linked, without direction, to [same complex] PIGF.